Organism: Aspergillus nanangensis MST-FP2251
Core enzymes: NRPS, PT (DMATS)

Genes, in cluster order
- nanB (FE257_001449; QIQ51362.1; 417 aa, -): acetyltransferase NanB
- nanC (FE257_001450; QIQ51363.1; 410 aa, -): indoleamine 2,3-dioxygenase NanC
- nanD (FE257_001451; QIQ51364.1; 435 aa, +): DMATS-type prenyltransferase NanD
- nanA (FE257_001452; QIQ51365.1; 2486 aa, -): nonribosomal peptide synthetase NanA
- nanE (FE257_001453; QIQ51366.1; 405 aa, -): methyltransferase NanE
- nanF (FE257_013097; QIQ51367.1; 459 aa, -): FAD-dependent monooxygenase NanF

References: PMID 32182055, doi:10.1021/jacs.0c01605

The cluster makes nanangelenin (FunBGCs FBGC00156).